1,2-diacylglycerol
==================

SwissLipids class SLM:000000423.
Abbreviation: 1,2-DAG
Parent class: Diacylglycerol
Formula: C5H6O5R2
SMILES: OCC(COC([*])=O)OC([*])=O
ChEBI: CHEBI:49172
Subclasses: 1,2-diacyl-sn-glycerol; 2,3-diacyl-sn-glycerol
Lipid structures in the class: 1445